A lipid-related gene of Macaca mulatta (LIPID MAPS Proteome Database).

KEGG pathways: Glycosphingolipid biosynthesis - lacto and neolacto series; Metabolic pathways
GO function: acetylglucosaminyltransferase activity (IEA)
GO component: membrane (IEA)
Domains: Glycosyl transferase, family 14

This is GCNT2, glucosaminyl (N-acetyl) transferase 2, I-branching enzyme (I blood group) (Macaca mulatta).